Class: protein

Ligands:
- cinpanemab (antibody, binding; pKd 7.0; human; PMID 30381260)
- prasinezumab (antibody, binding; pKd 10.3; human; PMID 29913017)
- prasinezumab (antibody, binding; pKd 7.7; human; PMID 29913017)
- MK-7337 (binding; pKi 9.1; human)

Target: synuclein alpha
Family: Synuclein proteins
Genes: human SNCA; mouse Snca; rat Snca